MNXR156165: Transport of Trans, Cis, Cis-2, 11, 14-Eicosatrienoic Acid

Reaction: H(+) [side 1] + ADP [side 1] + Trans,Cis,Cis-2,11,14-Eicosatrienoic Acid [side 2] + phosphate [side 1] = ATP [side 1] + Trans,Cis,Cis-2,11,14-Eicosatrienoic Acid [side 1] + H2O [side 1]
Mass and charge balanced. Transport between compartments.
Compounds:
- H(+) (MNXM1; mnx:PROTON), H, charge 1, SMILES [H+]
- ADP (MNXM40333; chebi:456216), C10H12N5O10P2, charge -3, SMILES NC1=NC=NC2=C1N=CN2[C@@H]1O[C@H](COP(=O)([O-])OP(=O)([O-])[O-])[C@@H](O)[C@H]1O
- Trans,Cis,Cis-2,11,14-Eicosatrienoic Acid (MNXM744696; biggM:eic21114tr), C20H33O2, charge -1, SMILES C/C=C/CCCCCCC/C=C/C/C=C/CCCCC(=O)[O-]
- phosphate (MNXM9; chebi:43474), HO4P, charge -2, SMILES [H]OP(=O)([O-])[O-]
- ATP (MNXM3; chebi:30616), C10H12N5O13P3, charge -4, SMILES NC1=NC=NC2=C1N=CN2[C@@H]1O[C@H](COP(=O)([O-])OP(=O)([O-])OP(=O)([O-])[O-])[C@@H](O)[C@H]1O
- H2O (WATER; mnx:WATER), H2O, charge 0, SMILES [H]O[H]

The same reaction in each source database:
- BiGG EIC21114TRte (Transport of Trans, Cis, Cis-2, 11, 14-Eicosatrienoic Acid): ADP C10H12N5O10P2 [cytosol] + H+ [cytosol] + Phosphate [cytosol] + Trans,Cis,Cis-2,11,14-Eicosatrienoic Acid [extracellular] = ATP C10H12N5O13P3 [cytosol] + H2O H2O [cytosol] + Trans,Cis,Cis-2,11,14-Eicosatrienoic Acid [cytosol]
- VMH EIC21114TRte: Water [cytosol] + ATP [cytosol] + Trans,Cis,Cis-2,11,14-Eicosatrienoic Acid [cytosol] => h [cytosol] + ADP [cytosol] + hydrogenphosphate [cytosol] + Trans,Cis,Cis-2,11,14-Eicosatrienoic Acid [extracellular]
